Kit receptor signaling pathway
Pan troglodytes pathway, WikiPathways WP886
This pathway was inferred from Homo sapiens pathway WP304(r21319)] with a 84% conversion rate.
Classified as: Stem Cell Factor signaling pathway

Kit is a receptor protein tyrosine kinase, which is a receptor for stem cell factor or kit ligand. Signaling through Kit is important for formation of red cells, lymphocytes, mast cells and platelets among others. Binding of Kit receptor to stem cell factor leads to an intracellular cascade of events that includes activation of PI 3-kinase, Src family kinases and PLC gamma. Activating mutations in the Kit receptor are associated with several human malignancies include leukemias, gastrointestinal stromal tumors and mastocytomas.

Source: NetPath http://www.netpath.org/pathways?path_id=NetPath_6

NetPath 6; cellmap:6 - Kit Receptor Signaling Pathway. The Kit Receptor signaling pathway was kindly reviewed by Imke Ehlers in Peter Besmer’s lab.  This cancer signaling pathway is available at Cancer Cell Map (http://cancer.cellmap.org) and NetPath (http://www.netpath.org) and is part of a collaborative project between the Computational Biology Center at Memorial Sloan-Kettering Cancer Center (http://cbio.mskcc.org), PandeyLab at Johns Hopkins University (http://pandeylab.igm.jhmi.edu) and Institute of Bioinformatics (http://www.ibioinformatics.org).  If you use this pathway, you must cite the Cancer Cell Map and NetPath websites until the pathway is published.

http://cancer.cellmap.org; http://www.netpath.org

Interactions (the order is not curated; it follows the arrows of the diagram):
1. KITLG -> KITLG
2. KIT is linked to p85 complex
3. KIT -> STAT5A
4. KIT -> PRKCA
5. p85 complex -> PIK3R1
6. p85 complex -> PIK3R2
7. PIK3R1 -> CRK
8. CRK -> CRK
9. STAT5A -> STAT5B
10. PRKCA -> KIT
11. KIT is linked to D
12. KIT -> PTPN11
13. KIT is linked to SHC1
14. KIT -> GRB2
15. SHC1 -> KIT
16. SHC1 -> GRB2
17. GRB2 -> SOS1
18. SOS1 -> HRAS
19. HRAS -> RAF1
20. RAF1 -> MAP2K1
21. CBL -> PIK3R1
22. CBL is linked to CBL
23. SOCS1 -> VAV1
24. SOCS1 -> VAV2
25. CRKL -> CBL
26. PTPN6 -> KIT
27. PTPN6 -> CRK
28. DOK1 -> DOK1 (dashed line)
29. DOK1 -> SRC
30. DOK1 -> RASA1
31. TEC is linked to DOK1
32. TEC is linked to LYN
33. TEC -> LYN
34. JAK2 is linked to GRB10
35. JAK2 -> STAT1
36. GRB10 -> AKT1
37. AKT1 -> BAD
38. STAT1 -> HCK
39. STAT1 -> STAT5B
40. RPS6KA1 -> MITF
41. MITF -> MITF
42. MITF -> EP300
43. MAPK1 -> MITF
44. STAT3 -> STAT5A

Also drawn, without a connecting line: SH3KBP1

Genes and proteins (66): GRB7, PIK3R1, PIK3R2, SHC1, CSF2RB, GRB2, SOCS6, SOCS4, SOCS5, CISH, CLTC, CRK, SRC, PLCE1, JAK2, GRAP, PTPRU, STAP1, PRKCA, PLCG1, STAT1, STAT5A, STAT5B, PIK3CG, SH2B2, GRB10, AKT1, TEC, LYN, DOK1, PTPN6, PTPN11, EPOR, RPS6KA1, MITF, MAPK1, ABL1, INPP5D, FGR, HCK, YES1, RASA1, FES, CRKL, CBL, SOCS1, VAV1, VAV2, MATK, BAD, SOS1, EP300, FYN, HRAS, RAF1, SPRED2, SPRED1, SH3KBP1, CBLB, TNFRSF10A, BTK, KIT, KITLG, MAP2K1, STAT3, MPDZ

Diagram labels: Accession Number: NetPath 6; cellmap:6; Receptor; CY->PM; Ligand; Molecule in the pathway; Proteins in a complex interaction; Enzyme complex; Molecular association; (Protein-protein interaction); Reaction through unknown mechanisms/molecules; Autophosphorlation; Acetylation; Deacetylation; Glycosylation; Methylation; Demethylation; Palmitoylation; Phosphorylation; Dephosphorylation; Proteolytic cleavage; Sumoylation; Desumoylation; Ubiquitination; Deubiquitination; Activation; Inhibition; Recruitment; Control; Translocation; Cytoplasm; Extracellular; Endosome; Endoplasmic reticulum; Golgi apparatus; Mitochondrion; Nucleus; Plasma Membrane